KCNJ5: pathway-derived functional interactions
Reactome functional interaction network. Organism: Homo sapiens.

KCNJ5 is acted on by [catalysis, same complex, shared input] GABBR1, GABBR2, GNG2.
KCNJ5 is acted on by [catalysis] GNG10, GNG12, GNG3, GNG4, GNG5, GNG7, GNG8, GNGT1, GNGT2.
KCNJ5 is functionally linked, without direction, to [same complex, shared input] GNB1.